A compound

Properties:
  Formula: C5H6O2
  Exact mass: 98.0368
  Mol weight: 98.10

Reactions:
  Furfural + NADH + H+ <=> this compound + NAD+ (R10217, EC 1.1.1.-)

Pathways:
  Furfural degradation (map00365)
  Microbial metabolism in diverse environments (map01120)

This compound is Furfuryl alcohol.
KEGG compound C20441
Also called: 2-Furancarbinol; 2-Furanmethanol

Cross-references:
  CAS: 98-00-0
  PubChem: 163312178
  ChEBI: 207496
